Nucleoside diphosphate-linked moiety X motif 8, mitochondrial (gene NUDT8, UniProt Q8WV74, HMDBP08784, locus 11q13.2); also called Nudix motif 8

Organism: Homo sapiens
EC: 3.6.1.-, 3.6.1.77
Location: Mitochondrion
General function: Involved in hydrolase activity
Specific function: Probably mediates the hydrolysis of some nucleoside diphosphate derivatives
Domains: NUDIX (PF00293)

Associated metabolites
Magnesium; Manganese; ADP; Guanosine diphosphate; CDP; dTDP

Gene Ontology
Function: hydrolase activity; catalytic activity

References
PMID 14702039, PMID 15489334